Organism: Homo sapiens
Source: ICELLNET, functional category of intercellular communication
Parent category: receptor

Members (4):
1. CD226, CD96, PVRIG, TIGIT

Category: checkpoint nectin